Organism: Homo sapiens
Source: UniProt family, family

Members (9):
ERLIN1, ERLIN2, FLOT1, FLOT2, NPHS2, STOM, STOML1, STOML2, STOML3

Category: Band 7/mec-2